Curated chemical-gene interactions, Comparative Toxicogenomics Database (part 5 of 16)
Organism: Mus musculus

- [the compound co-treated with 2,5,2',5'-tetrachlorobiphenyl co-treated with 2,4,5,2',5'-pentachlorobiphenyl co-treated with 2,2',3',4,4',5-hexachlorobiphenyl co-treated with 2,4,5,2',4',5'-hexachlorobiphenyl co-treated with PCB 180] results in decreased expression of DPP10 mRNA (PMID 25510870)
- [the compound co-treated with 2,5,2',5'-tetrachlorobiphenyl co-treated with 2,4,5,2',5'-pentachlorobiphenyl co-treated with 2,2',3',4,4',5-hexachlorobiphenyl co-treated with 2,4,5,2',4',5'-hexachlorobiphenyl co-treated with PCB 180] results in decreased expression of DPPA1 mRNA (PMID 25510870)
- [the compound co-treated with 2,5,2',5'-tetrachlorobiphenyl co-treated with 2,4,5,2',5'-pentachlorobiphenyl co-treated with 2,2',3',4,4',5-hexachlorobiphenyl co-treated with 2,4,5,2',4',5'-hexachlorobiphenyl co-treated with PCB 180] results in increased expression of DRAXIN mRNA (PMID 25510870)
- [the compound co-treated with 2,5,2',5'-tetrachlorobiphenyl co-treated with 2,4,5,2',5'-pentachlorobiphenyl co-treated with 2,2',3',4,4',5-hexachlorobiphenyl co-treated with 2,4,5,2',4',5'-hexachlorobiphenyl co-treated with PCB 180] results in decreased expression of DRC3 mRNA (PMID 25510870)
- [the compound co-treated with 2,5,2',5'-tetrachlorobiphenyl co-treated with 2,4,5,2',5'-pentachlorobiphenyl co-treated with 2,2',3',4,4',5-hexachlorobiphenyl co-treated with 2,4,5,2',4',5'-hexachlorobiphenyl co-treated with PCB 180] results in increased expression of DSCAML1 mRNA (PMID 25510870)
- [the compound co-treated with 2,5,2',5'-tetrachlorobiphenyl co-treated with 2,4,5,2',5'-pentachlorobiphenyl co-treated with 2,2',3',4,4',5-hexachlorobiphenyl co-treated with 2,4,5,2',4',5'-hexachlorobiphenyl co-treated with PCB 180] results in increased expression of DSCC1 mRNA (PMID 25510870)
- [the compound co-treated with 2,5,2',5'-tetrachlorobiphenyl co-treated with 2,4,5,2',5'-pentachlorobiphenyl co-treated with 2,2',3',4,4',5-hexachlorobiphenyl co-treated with 2,4,5,2',4',5'-hexachlorobiphenyl co-treated with PCB 180] results in decreased expression of DTNA mRNA (PMID 25510870)
- [the compound co-treated with 2,5,2',5'-tetrachlorobiphenyl co-treated with 2,4,5,2',5'-pentachlorobiphenyl co-treated with 2,2',3',4,4',5-hexachlorobiphenyl co-treated with 2,4,5,2',4',5'-hexachlorobiphenyl co-treated with PCB 180] results in decreased expression of DTNB mRNA (PMID 25510870)
- [the compound co-treated with 2,5,2',5'-tetrachlorobiphenyl co-treated with 2,4,5,2',5'-pentachlorobiphenyl co-treated with 2,2',3',4,4',5-hexachlorobiphenyl co-treated with 2,4,5,2',4',5'-hexachlorobiphenyl co-treated with PCB 180] results in increased expression of DUSP14 mRNA (PMID 25510870)
- [the compound co-treated with 2,5,2',5'-tetrachlorobiphenyl co-treated with 2,4,5,2',5'-pentachlorobiphenyl co-treated with 2,2',3',4,4',5-hexachlorobiphenyl co-treated with 2,4,5,2',4',5'-hexachlorobiphenyl co-treated with PCB 180] results in decreased expression of DUSP19 mRNA (PMID 25510870)
- [the compound co-treated with 2,5,2',5'-tetrachlorobiphenyl co-treated with 2,4,5,2',5'-pentachlorobiphenyl co-treated with 2,2',3',4,4',5-hexachlorobiphenyl co-treated with 2,4,5,2',4',5'-hexachlorobiphenyl co-treated with PCB 180] results in decreased expression of DVL3 mRNA (PMID 25510870)
- [the compound co-treated with 2,5,2',5'-tetrachlorobiphenyl co-treated with 2,4,5,2',5'-pentachlorobiphenyl co-treated with 2,2',3',4,4',5-hexachlorobiphenyl co-treated with 2,4,5,2',4',5'-hexachlorobiphenyl co-treated with PCB 180] results in increased expression of DXERTD223E mRNA (PMID 25510870)
- [the compound co-treated with 2,5,2',5'-tetrachlorobiphenyl co-treated with 2,4,5,2',5'-pentachlorobiphenyl co-treated with 2,2',3',4,4',5-hexachlorobiphenyl co-treated with 2,4,5,2',4',5'-hexachlorobiphenyl co-treated with PCB 180] results in decreased expression of DYNLT1C mRNA (PMID 25510870)
- [the compound co-treated with 2,5,2',5'-tetrachlorobiphenyl co-treated with 2,4,5,2',5'-pentachlorobiphenyl co-treated with 2,2',3',4,4',5-hexachlorobiphenyl co-treated with 2,4,5,2',4',5'-hexachlorobiphenyl co-treated with PCB 180] results in increased expression of DYRK2 mRNA (PMID 25510870)
- [the compound co-treated with 2,5,2',5'-tetrachlorobiphenyl co-treated with 2,4,5,2',5'-pentachlorobiphenyl co-treated with 2,2',3',4,4',5-hexachlorobiphenyl co-treated with 2,4,5,2',4',5'-hexachlorobiphenyl co-treated with PCB 180] results in increased expression of E2F2 mRNA (PMID 25510870)
- [the compound co-treated with 2,5,2',5'-tetrachlorobiphenyl co-treated with 2,4,5,2',5'-pentachlorobiphenyl co-treated with 2,2',3',4,4',5-hexachlorobiphenyl co-treated with 2,4,5,2',4',5'-hexachlorobiphenyl co-treated with PCB 180] results in increased expression of E2F7 mRNA (PMID 25510870)
- [the compound co-treated with 2,5,2',5'-tetrachlorobiphenyl co-treated with 2,4,5,2',5'-pentachlorobiphenyl co-treated with 2,2',3',4,4',5-hexachlorobiphenyl co-treated with 2,4,5,2',4',5'-hexachlorobiphenyl co-treated with PCB 180] results in increased expression of E2F8 mRNA (PMID 25510870)
- [the compound co-treated with 2,5,2',5'-tetrachlorobiphenyl co-treated with 2,4,5,2',5'-pentachlorobiphenyl co-treated with 2,2',3',4,4',5-hexachlorobiphenyl co-treated with 2,4,5,2',4',5'-hexachlorobiphenyl co-treated with PCB 180] results in increased expression of EBF1 mRNA (PMID 25510870)
- [the compound co-treated with 2,5,2',5'-tetrachlorobiphenyl co-treated with 2,4,5,2',5'-pentachlorobiphenyl co-treated with 2,2',3',4,4',5-hexachlorobiphenyl co-treated with 2,4,5,2',4',5'-hexachlorobiphenyl co-treated with PCB 180] results in increased expression of EBF2 mRNA (PMID 25510870)
- [the compound co-treated with 2,5,2',5'-tetrachlorobiphenyl co-treated with 2,4,5,2',5'-pentachlorobiphenyl co-treated with 2,2',3',4,4',5-hexachlorobiphenyl co-treated with 2,4,5,2',4',5'-hexachlorobiphenyl co-treated with PCB 180] results in increased expression of EBF3 mRNA (PMID 25510870)
- [the compound co-treated with 2,5,2',5'-tetrachlorobiphenyl co-treated with 2,4,5,2',5'-pentachlorobiphenyl co-treated with 2,2',3',4,4',5-hexachlorobiphenyl co-treated with 2,4,5,2',4',5'-hexachlorobiphenyl co-treated with PCB 180] results in increased expression of ECT2 mRNA (PMID 25510870)
- [the compound co-treated with 2,5,2',5'-tetrachlorobiphenyl co-treated with 2,4,5,2',5'-pentachlorobiphenyl co-treated with 2,2',3',4,4',5-hexachlorobiphenyl co-treated with 2,4,5,2',4',5'-hexachlorobiphenyl co-treated with PCB 180] results in decreased expression of EEF2K mRNA (PMID 25510870)
- [the compound co-treated with 2,5,2',5'-tetrachlorobiphenyl co-treated with 2,4,5,2',5'-pentachlorobiphenyl co-treated with 2,2',3',4,4',5-hexachlorobiphenyl co-treated with 2,4,5,2',4',5'-hexachlorobiphenyl co-treated with PCB 180] results in increased expression of EFCAB11 mRNA (PMID 25510870)
- [the compound co-treated with 2,5,2',5'-tetrachlorobiphenyl co-treated with 2,4,5,2',5'-pentachlorobiphenyl co-treated with 2,2',3',4,4',5-hexachlorobiphenyl co-treated with 2,4,5,2',4',5'-hexachlorobiphenyl co-treated with PCB 180] results in decreased expression of EFNA3 mRNA (PMID 25510870)
- [the compound co-treated with 2,5,2',5'-tetrachlorobiphenyl co-treated with 2,4,5,2',5'-pentachlorobiphenyl co-treated with 2,2',3',4,4',5-hexachlorobiphenyl co-treated with 2,4,5,2',4',5'-hexachlorobiphenyl co-treated with PCB 180] results in increased expression of EGF mRNA (PMID 25510870)
- [the compound co-treated with 2,5,2',5'-tetrachlorobiphenyl co-treated with 2,4,5,2',5'-pentachlorobiphenyl co-treated with 2,2',3',4,4',5-hexachlorobiphenyl co-treated with 2,4,5,2',4',5'-hexachlorobiphenyl co-treated with PCB 180] results in increased expression of EIF4EBP3 mRNA (PMID 25510870)
- [the compound co-treated with 2,5,2',5'-tetrachlorobiphenyl co-treated with 2,4,5,2',5'-pentachlorobiphenyl co-treated with 2,2',3',4,4',5-hexachlorobiphenyl co-treated with 2,4,5,2',4',5'-hexachlorobiphenyl co-treated with PCB 180] results in increased expression of ELAVL2 mRNA (PMID 25510870)
- [the compound co-treated with 2,5,2',5'-tetrachlorobiphenyl co-treated with 2,4,5,2',5'-pentachlorobiphenyl co-treated with 2,2',3',4,4',5-hexachlorobiphenyl co-treated with 2,4,5,2',4',5'-hexachlorobiphenyl co-treated with PCB 180] results in decreased expression of ELF4 mRNA (PMID 25510870)
- [the compound co-treated with 2,5,2',5'-tetrachlorobiphenyl co-treated with 2,4,5,2',5'-pentachlorobiphenyl co-treated with 2,2',3',4,4',5-hexachlorobiphenyl co-treated with 2,4,5,2',4',5'-hexachlorobiphenyl co-treated with PCB 180] results in decreased expression of ELK4 mRNA (PMID 25510870)
- [the compound co-treated with 2,5,2',5'-tetrachlorobiphenyl co-treated with 2,4,5,2',5'-pentachlorobiphenyl co-treated with 2,2',3',4,4',5-hexachlorobiphenyl co-treated with 2,4,5,2',4',5'-hexachlorobiphenyl co-treated with PCB 180] results in increased expression of ELL3 mRNA (PMID 25510870)
- [the compound co-treated with 2,5,2',5'-tetrachlorobiphenyl co-treated with 2,4,5,2',5'-pentachlorobiphenyl co-treated with 2,2',3',4,4',5-hexachlorobiphenyl co-treated with 2,4,5,2',4',5'-hexachlorobiphenyl co-treated with PCB 180] results in decreased expression of ELMO3 mRNA (PMID 25510870)
- [the compound co-treated with 2,5,2',5'-tetrachlorobiphenyl co-treated with 2,4,5,2',5'-pentachlorobiphenyl co-treated with 2,2',3',4,4',5-hexachlorobiphenyl co-treated with 2,4,5,2',4',5'-hexachlorobiphenyl co-treated with PCB 180] results in increased expression of ENC1 mRNA (PMID 25510870)
- [the compound co-treated with 2,5,2',5'-tetrachlorobiphenyl co-treated with 2,4,5,2',5'-pentachlorobiphenyl co-treated with 2,2',3',4,4',5-hexachlorobiphenyl co-treated with 2,4,5,2',4',5'-hexachlorobiphenyl co-treated with PCB 180] results in decreased expression of ENO2 mRNA (PMID 25510870)
- [the compound co-treated with 2,5,2',5'-tetrachlorobiphenyl co-treated with 2,4,5,2',5'-pentachlorobiphenyl co-treated with 2,2',3',4,4',5-hexachlorobiphenyl co-treated with 2,4,5,2',4',5'-hexachlorobiphenyl co-treated with PCB 180] results in decreased expression of ENPP2 mRNA (PMID 25510870)
- [the compound co-treated with 2,5,2',5'-tetrachlorobiphenyl co-treated with 2,4,5,2',5'-pentachlorobiphenyl co-treated with 2,2',3',4,4',5-hexachlorobiphenyl co-treated with 2,4,5,2',4',5'-hexachlorobiphenyl co-treated with PCB 180] results in decreased expression of ENTPD4 mRNA (PMID 25510870)
- [the compound co-treated with 2,5,2',5'-tetrachlorobiphenyl co-treated with 2,4,5,2',5'-pentachlorobiphenyl co-treated with 2,2',3',4,4',5-hexachlorobiphenyl co-treated with 2,4,5,2',4',5'-hexachlorobiphenyl co-treated with PCB 180] results in increased expression of EOMES mRNA (PMID 25510870)
- [the compound co-treated with 2,5,2',5'-tetrachlorobiphenyl co-treated with 2,4,5,2',5'-pentachlorobiphenyl co-treated with 2,2',3',4,4',5-hexachlorobiphenyl co-treated with 2,4,5,2',4',5'-hexachlorobiphenyl co-treated with PCB 180] results in increased expression of EP400 mRNA (PMID 25510870)
- [the compound co-treated with 2,5,2',5'-tetrachlorobiphenyl co-treated with 2,4,5,2',5'-pentachlorobiphenyl co-treated with 2,2',3',4,4',5-hexachlorobiphenyl co-treated with 2,4,5,2',4',5'-hexachlorobiphenyl co-treated with PCB 180] results in decreased expression of EPB41L5 mRNA (PMID 25510870)
- [the compound co-treated with 2,5,2',5'-tetrachlorobiphenyl co-treated with 2,4,5,2',5'-pentachlorobiphenyl co-treated with 2,2',3',4,4',5-hexachlorobiphenyl co-treated with 2,4,5,2',4',5'-hexachlorobiphenyl co-treated with PCB 180] results in decreased expression of EPHA5 mRNA (PMID 25510870)
- [the compound co-treated with 2,5,2',5'-tetrachlorobiphenyl co-treated with 2,4,5,2',5'-pentachlorobiphenyl co-treated with 2,2',3',4,4',5-hexachlorobiphenyl co-treated with 2,4,5,2',4',5'-hexachlorobiphenyl co-treated with PCB 180] results in decreased expression of EPPIN mRNA (PMID 25510870)
- [the compound co-treated with 2,5,2',5'-tetrachlorobiphenyl co-treated with 2,4,5,2',5'-pentachlorobiphenyl co-treated with 2,2',3',4,4',5-hexachlorobiphenyl co-treated with 2,4,5,2',4',5'-hexachlorobiphenyl co-treated with PCB 180] results in decreased expression of EPS8L2 mRNA (PMID 25510870)
- [the compound co-treated with 2,5,2',5'-tetrachlorobiphenyl co-treated with 2,4,5,2',5'-pentachlorobiphenyl co-treated with 2,2',3',4,4',5-hexachlorobiphenyl co-treated with 2,4,5,2',4',5'-hexachlorobiphenyl co-treated with PCB 180] results in increased expression of ERCC6L mRNA (PMID 25510870)
- [the compound co-treated with 2,5,2',5'-tetrachlorobiphenyl co-treated with 2,4,5,2',5'-pentachlorobiphenyl co-treated with 2,2',3',4,4',5-hexachlorobiphenyl co-treated with 2,4,5,2',4',5'-hexachlorobiphenyl co-treated with PCB 180] results in increased expression of ERI1 mRNA (PMID 25510870)
- [the compound co-treated with 2,5,2',5'-tetrachlorobiphenyl co-treated with 2,4,5,2',5'-pentachlorobiphenyl co-treated with 2,2',3',4,4',5-hexachlorobiphenyl co-treated with 2,4,5,2',4',5'-hexachlorobiphenyl co-treated with PCB 180] results in decreased expression of ERI2 mRNA (PMID 25510870)
- [the compound co-treated with 2,5,2',5'-tetrachlorobiphenyl co-treated with 2,4,5,2',5'-pentachlorobiphenyl co-treated with 2,2',3',4,4',5-hexachlorobiphenyl co-treated with 2,4,5,2',4',5'-hexachlorobiphenyl co-treated with PCB 180] results in decreased expression of ESCO1 mRNA (PMID 25510870)
- [the compound co-treated with 2,5,2',5'-tetrachlorobiphenyl co-treated with 2,4,5,2',5'-pentachlorobiphenyl co-treated with 2,2',3',4,4',5-hexachlorobiphenyl co-treated with 2,4,5,2',4',5'-hexachlorobiphenyl co-treated with PCB 180] results in increased expression of ESCO2 mRNA (PMID 25510870)
- [the compound co-treated with 2,5,2',5'-tetrachlorobiphenyl co-treated with 2,4,5,2',5'-pentachlorobiphenyl co-treated with 2,2',3',4,4',5-hexachlorobiphenyl co-treated with 2,4,5,2',4',5'-hexachlorobiphenyl co-treated with PCB 180] results in increased expression of ESPL1 mRNA (PMID 25510870)
- [the compound co-treated with 2,5,2',5'-tetrachlorobiphenyl co-treated with 2,4,5,2',5'-pentachlorobiphenyl co-treated with 2,2',3',4,4',5-hexachlorobiphenyl co-treated with 2,4,5,2',4',5'-hexachlorobiphenyl co-treated with PCB 180] results in decreased expression of ESRRB mRNA (PMID 25510870)
- [the compound co-treated with 2,5,2',5'-tetrachlorobiphenyl co-treated with 2,4,5,2',5'-pentachlorobiphenyl co-treated with 2,2',3',4,4',5-hexachlorobiphenyl co-treated with 2,4,5,2',4',5'-hexachlorobiphenyl co-treated with PCB 180] results in decreased expression of ESYT3 mRNA (PMID 25510870)
- [the compound co-treated with 2,5,2',5'-tetrachlorobiphenyl co-treated with 2,4,5,2',5'-pentachlorobiphenyl co-treated with 2,2',3',4,4',5-hexachlorobiphenyl co-treated with 2,4,5,2',4',5'-hexachlorobiphenyl co-treated with PCB 180] results in decreased expression of ETNPPL mRNA (PMID 25510870)
- [the compound co-treated with 2,5,2',5'-tetrachlorobiphenyl co-treated with 2,4,5,2',5'-pentachlorobiphenyl co-treated with 2,2',3',4,4',5-hexachlorobiphenyl co-treated with 2,4,5,2',4',5'-hexachlorobiphenyl co-treated with PCB 180] results in decreased expression of ETV1 mRNA (PMID 25510870)
- [the compound co-treated with 2,5,2',5'-tetrachlorobiphenyl co-treated with 2,4,5,2',5'-pentachlorobiphenyl co-treated with 2,2',3',4,4',5-hexachlorobiphenyl co-treated with 2,4,5,2',4',5'-hexachlorobiphenyl co-treated with PCB 180] results in increased expression of EXO1 mRNA (PMID 25510870)
- [the compound co-treated with 2,5,2',5'-tetrachlorobiphenyl co-treated with 2,4,5,2',5'-pentachlorobiphenyl co-treated with 2,2',3',4,4',5-hexachlorobiphenyl co-treated with 2,4,5,2',4',5'-hexachlorobiphenyl co-treated with PCB 180] results in increased expression of EZH2 mRNA (PMID 25510870)
- [the compound co-treated with 2,5,2',5'-tetrachlorobiphenyl co-treated with 2,4,5,2',5'-pentachlorobiphenyl co-treated with 2,2',3',4,4',5-hexachlorobiphenyl co-treated with 2,4,5,2',4',5'-hexachlorobiphenyl co-treated with PCB 180] results in increased expression of F2R mRNA (PMID 25510870)
- [the compound co-treated with 2,5,2',5'-tetrachlorobiphenyl co-treated with 2,4,5,2',5'-pentachlorobiphenyl co-treated with 2,2',3',4,4',5-hexachlorobiphenyl co-treated with 2,4,5,2',4',5'-hexachlorobiphenyl co-treated with PCB 180] results in decreased expression of FABP9 mRNA (PMID 25510870)
- [the compound co-treated with 2,5,2',5'-tetrachlorobiphenyl co-treated with 2,4,5,2',5'-pentachlorobiphenyl co-treated with 2,2',3',4,4',5-hexachlorobiphenyl co-treated with 2,4,5,2',4',5'-hexachlorobiphenyl co-treated with PCB 180] results in decreased expression of FAIM2 mRNA (PMID 25510870)
- [the compound co-treated with 2,5,2',5'-tetrachlorobiphenyl co-treated with 2,4,5,2',5'-pentachlorobiphenyl co-treated with 2,2',3',4,4',5-hexachlorobiphenyl co-treated with 2,4,5,2',4',5'-hexachlorobiphenyl co-treated with PCB 180] results in decreased expression of FAM13C mRNA (PMID 25510870)
- [the compound co-treated with 2,5,2',5'-tetrachlorobiphenyl co-treated with 2,4,5,2',5'-pentachlorobiphenyl co-treated with 2,2',3',4,4',5-hexachlorobiphenyl co-treated with 2,4,5,2',4',5'-hexachlorobiphenyl co-treated with PCB 180] results in decreased expression of FAM217B mRNA (PMID 25510870)
- [the compound co-treated with 2,5,2',5'-tetrachlorobiphenyl co-treated with 2,4,5,2',5'-pentachlorobiphenyl co-treated with 2,2',3',4,4',5-hexachlorobiphenyl co-treated with 2,4,5,2',4',5'-hexachlorobiphenyl co-treated with PCB 180] results in decreased expression of FAM43B mRNA (PMID 25510870)
- [the compound co-treated with 2,5,2',5'-tetrachlorobiphenyl co-treated with 2,4,5,2',5'-pentachlorobiphenyl co-treated with 2,2',3',4,4',5-hexachlorobiphenyl co-treated with 2,4,5,2',4',5'-hexachlorobiphenyl co-treated with PCB 180] results in increased expression of FAM53B mRNA (PMID 25510870)
- [the compound co-treated with 2,5,2',5'-tetrachlorobiphenyl co-treated with 2,4,5,2',5'-pentachlorobiphenyl co-treated with 2,2',3',4,4',5-hexachlorobiphenyl co-treated with 2,4,5,2',4',5'-hexachlorobiphenyl co-treated with PCB 180] results in increased expression of FANCA mRNA (PMID 25510870)
- [the compound co-treated with 2,5,2',5'-tetrachlorobiphenyl co-treated with 2,4,5,2',5'-pentachlorobiphenyl co-treated with 2,2',3',4,4',5-hexachlorobiphenyl co-treated with 2,4,5,2',4',5'-hexachlorobiphenyl co-treated with PCB 180] results in increased expression of FANCD2 mRNA (PMID 25510870)
- [the compound co-treated with 2,5,2',5'-tetrachlorobiphenyl co-treated with 2,4,5,2',5'-pentachlorobiphenyl co-treated with 2,2',3',4,4',5-hexachlorobiphenyl co-treated with 2,4,5,2',4',5'-hexachlorobiphenyl co-treated with PCB 180] results in increased expression of FANCI mRNA (PMID 25510870)
- [the compound co-treated with 2,5,2',5'-tetrachlorobiphenyl co-treated with 2,4,5,2',5'-pentachlorobiphenyl co-treated with 2,2',3',4,4',5-hexachlorobiphenyl co-treated with 2,4,5,2',4',5'-hexachlorobiphenyl co-treated with PCB 180] results in increased expression of FARSA mRNA (PMID 25510870)
- [the compound co-treated with 2,5,2',5'-tetrachlorobiphenyl co-treated with 2,4,5,2',5'-pentachlorobiphenyl co-treated with 2,2',3',4,4',5-hexachlorobiphenyl co-treated with 2,4,5,2',4',5'-hexachlorobiphenyl co-treated with PCB 180] results in increased expression of FASTKD2 mRNA (PMID 25510870)
- [the compound co-treated with 2,5,2',5'-tetrachlorobiphenyl co-treated with 2,4,5,2',5'-pentachlorobiphenyl co-treated with 2,2',3',4,4',5-hexachlorobiphenyl co-treated with 2,4,5,2',4',5'-hexachlorobiphenyl co-treated with PCB 180] results in decreased expression of FAT2 mRNA (PMID 25510870)
- [the compound co-treated with 2,5,2',5'-tetrachlorobiphenyl co-treated with 2,4,5,2',5'-pentachlorobiphenyl co-treated with 2,2',3',4,4',5-hexachlorobiphenyl co-treated with 2,4,5,2',4',5'-hexachlorobiphenyl co-treated with PCB 180] results in increased expression of FAT3 mRNA (PMID 25510870)
- [the compound co-treated with 2,5,2',5'-tetrachlorobiphenyl co-treated with 2,4,5,2',5'-pentachlorobiphenyl co-treated with 2,2',3',4,4',5-hexachlorobiphenyl co-treated with 2,4,5,2',4',5'-hexachlorobiphenyl co-treated with PCB 180] results in increased expression of FBXO5 mRNA (PMID 25510870)
- [the compound co-treated with 2,5,2',5'-tetrachlorobiphenyl co-treated with 2,4,5,2',5'-pentachlorobiphenyl co-treated with 2,2',3',4,4',5-hexachlorobiphenyl co-treated with 2,4,5,2',4',5'-hexachlorobiphenyl co-treated with PCB 180] results in increased expression of FCGR1 mRNA (PMID 25510870)
- [the compound co-treated with 2,5,2',5'-tetrachlorobiphenyl co-treated with 2,4,5,2',5'-pentachlorobiphenyl co-treated with 2,2',3',4,4',5-hexachlorobiphenyl co-treated with 2,4,5,2',4',5'-hexachlorobiphenyl co-treated with PCB 180] results in increased expression of FCRL5 mRNA (PMID 25510870)
- [the compound co-treated with 2,5,2',5'-tetrachlorobiphenyl co-treated with 2,4,5,2',5'-pentachlorobiphenyl co-treated with 2,2',3',4,4',5-hexachlorobiphenyl co-treated with 2,4,5,2',4',5'-hexachlorobiphenyl co-treated with PCB 180] results in decreased expression of FER1L4 mRNA (PMID 25510870)
- [the compound co-treated with 2,5,2',5'-tetrachlorobiphenyl co-treated with 2,4,5,2',5'-pentachlorobiphenyl co-treated with 2,2',3',4,4',5-hexachlorobiphenyl co-treated with 2,4,5,2',4',5'-hexachlorobiphenyl co-treated with PCB 180] results in increased expression of FGD1 mRNA (PMID 25510870)
- [the compound co-treated with 2,5,2',5'-tetrachlorobiphenyl co-treated with 2,4,5,2',5'-pentachlorobiphenyl co-treated with 2,2',3',4,4',5-hexachlorobiphenyl co-treated with 2,4,5,2',4',5'-hexachlorobiphenyl co-treated with PCB 180] results in decreased expression of FGD4 mRNA (PMID 25510870)
- [the compound co-treated with 2,5,2',5'-tetrachlorobiphenyl co-treated with 2,4,5,2',5'-pentachlorobiphenyl co-treated with 2,2',3',4,4',5-hexachlorobiphenyl co-treated with 2,4,5,2',4',5'-hexachlorobiphenyl co-treated with PCB 180] results in decreased expression of FGF1 mRNA (PMID 25510870)
- [the compound co-treated with 2,5,2',5'-tetrachlorobiphenyl co-treated with 2,4,5,2',5'-pentachlorobiphenyl co-treated with 2,2',3',4,4',5-hexachlorobiphenyl co-treated with 2,4,5,2',4',5'-hexachlorobiphenyl co-treated with PCB 180] results in decreased expression of FGF12 mRNA (PMID 25510870)
- [the compound co-treated with 2,5,2',5'-tetrachlorobiphenyl co-treated with 2,4,5,2',5'-pentachlorobiphenyl co-treated with 2,2',3',4,4',5-hexachlorobiphenyl co-treated with 2,4,5,2',4',5'-hexachlorobiphenyl co-treated with PCB 180] results in decreased expression of FGF14 mRNA (PMID 25510870)
- [the compound co-treated with 2,5,2',5'-tetrachlorobiphenyl co-treated with 2,4,5,2',5'-pentachlorobiphenyl co-treated with 2,2',3',4,4',5-hexachlorobiphenyl co-treated with 2,4,5,2',4',5'-hexachlorobiphenyl co-treated with PCB 180] results in decreased expression of FGF21 mRNA (PMID 25510870)
- [the compound co-treated with 2,5,2',5'-tetrachlorobiphenyl co-treated with 2,4,5,2',5'-pentachlorobiphenyl co-treated with 2,2',3',4,4',5-hexachlorobiphenyl co-treated with 2,4,5,2',4',5'-hexachlorobiphenyl co-treated with PCB 180] results in increased expression of FGF3 mRNA (PMID 25510870)
- [the compound co-treated with 2,5,2',5'-tetrachlorobiphenyl co-treated with 2,4,5,2',5'-pentachlorobiphenyl co-treated with 2,2',3',4,4',5-hexachlorobiphenyl co-treated with 2,4,5,2',4',5'-hexachlorobiphenyl co-treated with PCB 180] results in decreased expression of FGF6 mRNA (PMID 25510870)
- [the compound co-treated with 2,5,2',5'-tetrachlorobiphenyl co-treated with 2,4,5,2',5'-pentachlorobiphenyl co-treated with 2,2',3',4,4',5-hexachlorobiphenyl co-treated with 2,4,5,2',4',5'-hexachlorobiphenyl co-treated with PCB 180] results in decreased expression of FGF7 mRNA (PMID 25510870)
- [the compound co-treated with 2,5,2',5'-tetrachlorobiphenyl co-treated with 2,4,5,2',5'-pentachlorobiphenyl co-treated with 2,2',3',4,4',5-hexachlorobiphenyl co-treated with 2,4,5,2',4',5'-hexachlorobiphenyl co-treated with PCB 180] results in decreased expression of FGGY mRNA (PMID 25510870)
- [the compound co-treated with 2,5,2',5'-tetrachlorobiphenyl co-treated with 2,4,5,2',5'-pentachlorobiphenyl co-treated with 2,2',3',4,4',5-hexachlorobiphenyl co-treated with 2,4,5,2',4',5'-hexachlorobiphenyl co-treated with PCB 180] results in decreased expression of FHIP1A mRNA (PMID 25510870)
- [the compound co-treated with 2,5,2',5'-tetrachlorobiphenyl co-treated with 2,4,5,2',5'-pentachlorobiphenyl co-treated with 2,2',3',4,4',5-hexachlorobiphenyl co-treated with 2,4,5,2',4',5'-hexachlorobiphenyl co-treated with PCB 180] results in increased expression of FIGNL1 mRNA (PMID 25510870)
- [the compound co-treated with 2,5,2',5'-tetrachlorobiphenyl co-treated with 2,4,5,2',5'-pentachlorobiphenyl co-treated with 2,2',3',4,4',5-hexachlorobiphenyl co-treated with 2,4,5,2',4',5'-hexachlorobiphenyl co-treated with PCB 180] results in increased expression of FITM1 mRNA (PMID 25510870)
- [the compound co-treated with 2,5,2',5'-tetrachlorobiphenyl co-treated with 2,4,5,2',5'-pentachlorobiphenyl co-treated with 2,2',3',4,4',5-hexachlorobiphenyl co-treated with 2,4,5,2',4',5'-hexachlorobiphenyl co-treated with PCB 180] results in decreased expression of FKBP1A mRNA (PMID 25510870)
- [the compound co-treated with 2,5,2',5'-tetrachlorobiphenyl co-treated with 2,4,5,2',5'-pentachlorobiphenyl co-treated with 2,2',3',4,4',5-hexachlorobiphenyl co-treated with 2,4,5,2',4',5'-hexachlorobiphenyl co-treated with PCB 180] results in increased expression of FLNA mRNA (PMID 25510870)
- [the compound co-treated with 2,5,2',5'-tetrachlorobiphenyl co-treated with 2,4,5,2',5'-pentachlorobiphenyl co-treated with 2,2',3',4,4',5-hexachlorobiphenyl co-treated with 2,4,5,2',4',5'-hexachlorobiphenyl co-treated with PCB 180] results in increased expression of FLT1 mRNA (PMID 25510870)
- [the compound co-treated with 2,5,2',5'-tetrachlorobiphenyl co-treated with 2,4,5,2',5'-pentachlorobiphenyl co-treated with 2,2',3',4,4',5-hexachlorobiphenyl co-treated with 2,4,5,2',4',5'-hexachlorobiphenyl co-treated with PCB 180] results in increased expression of FN1 mRNA (PMID 25510870)
- [the compound co-treated with 2,5,2',5'-tetrachlorobiphenyl co-treated with 2,4,5,2',5'-pentachlorobiphenyl co-treated with 2,2',3',4,4',5-hexachlorobiphenyl co-treated with 2,4,5,2',4',5'-hexachlorobiphenyl co-treated with PCB 180] results in decreased expression of FNBP1 mRNA (PMID 25510870)
- [the compound co-treated with 2,5,2',5'-tetrachlorobiphenyl co-treated with 2,4,5,2',5'-pentachlorobiphenyl co-treated with 2,2',3',4,4',5-hexachlorobiphenyl co-treated with 2,4,5,2',4',5'-hexachlorobiphenyl co-treated with PCB 180] results in increased expression of FNBP1L mRNA (PMID 25510870)
- [the compound co-treated with 2,5,2',5'-tetrachlorobiphenyl co-treated with 2,4,5,2',5'-pentachlorobiphenyl co-treated with 2,2',3',4,4',5-hexachlorobiphenyl co-treated with 2,4,5,2',4',5'-hexachlorobiphenyl co-treated with PCB 180] results in increased expression of FNBP4 mRNA (PMID 25510870)
- [the compound co-treated with 2,5,2',5'-tetrachlorobiphenyl co-treated with 2,4,5,2',5'-pentachlorobiphenyl co-treated with 2,2',3',4,4',5-hexachlorobiphenyl co-treated with 2,4,5,2',4',5'-hexachlorobiphenyl co-treated with PCB 180] results in increased expression of FNDC1 mRNA (PMID 25510870)
- [the compound co-treated with 2,5,2',5'-tetrachlorobiphenyl co-treated with 2,4,5,2',5'-pentachlorobiphenyl co-treated with 2,2',3',4,4',5-hexachlorobiphenyl co-treated with 2,4,5,2',4',5'-hexachlorobiphenyl co-treated with PCB 180] results in decreased expression of FOLR1 mRNA (PMID 25510870)
- [the compound co-treated with 2,5,2',5'-tetrachlorobiphenyl co-treated with 2,4,5,2',5'-pentachlorobiphenyl co-treated with 2,2',3',4,4',5-hexachlorobiphenyl co-treated with 2,4,5,2',4',5'-hexachlorobiphenyl co-treated with PCB 180] results in decreased expression of FOXL2 mRNA (PMID 25510870)
- [the compound co-treated with 2,5,2',5'-tetrachlorobiphenyl co-treated with 2,4,5,2',5'-pentachlorobiphenyl co-treated with 2,2',3',4,4',5-hexachlorobiphenyl co-treated with 2,4,5,2',4',5'-hexachlorobiphenyl co-treated with PCB 180] results in increased expression of FOXM1 mRNA (PMID 25510870)
- [the compound co-treated with 2,5,2',5'-tetrachlorobiphenyl co-treated with 2,4,5,2',5'-pentachlorobiphenyl co-treated with 2,2',3',4,4',5-hexachlorobiphenyl co-treated with 2,4,5,2',4',5'-hexachlorobiphenyl co-treated with PCB 180] results in increased expression of FOXP1 mRNA (PMID 25510870)
- [the compound co-treated with 2,5,2',5'-tetrachlorobiphenyl co-treated with 2,4,5,2',5'-pentachlorobiphenyl co-treated with 2,2',3',4,4',5-hexachlorobiphenyl co-treated with 2,4,5,2',4',5'-hexachlorobiphenyl co-treated with PCB 180] results in increased expression of FOXP2 mRNA (PMID 25510870)
- [the compound co-treated with 2,5,2',5'-tetrachlorobiphenyl co-treated with 2,4,5,2',5'-pentachlorobiphenyl co-treated with 2,2',3',4,4',5-hexachlorobiphenyl co-treated with 2,4,5,2',4',5'-hexachlorobiphenyl co-treated with PCB 180] results in increased expression of FRMD4A mRNA (PMID 25510870)
- [the compound co-treated with 2,5,2',5'-tetrachlorobiphenyl co-treated with 2,4,5,2',5'-pentachlorobiphenyl co-treated with 2,2',3',4,4',5-hexachlorobiphenyl co-treated with 2,4,5,2',4',5'-hexachlorobiphenyl co-treated with PCB 180] results in increased expression of FRMPD3 mRNA (PMID 25510870)

Compound: 2,4,4'-trichlorobiphenyl (MeSH C081766)
